Oxidative stress are targets of antioxidant dietary compounds
Dietary antioxidants remodel DNA methylation patterns in chronic disease. Megan Beetch, et al. Br J Pharmacol. 2020 Mar;177(6):1382-1408. PMC7056469, F4

Mechanisms of oxidative stress are targets of antioxidant dietary compounds. (a) Oxidative stress occurs when there is an imbalance between ROS and antioxidant defence mechanisms. ROS target biomolecules such as DNA, proteins and lipids and impart oxidative damage which underlies many diseases. (b) Natural antioxidants such as vitamin C, vitamin A, EGCG, and genistein can neutralize free radicals by donating an electron, thus inhibiting oxidative DNA damage. Lipid soluble antioxidants, vitamin E, and curcumin prevent lipid peroxidation by quenching free radicals and protecting polyunsaturated fatty acids (PUFAs) from peroxidation. (c) The interconnection of vitamin E, vitamin C, and GSH reductase (GR) is shown, demonstrating the function of regeneration of antioxidants when oxidized. Vitamin C regenerates the reduced form of vitamin E which utilizes GR to convert GSSG to its reduced form, GSH. EGCG promotes cellular redox balance through increasing the activity of GSH. (d) SOD catalyses the reduction of superoxide anion (O2•−) to hydrogen peroxide (H2O2), which is subsequently neutralized into water and oxygen by GSH peroxidase (GPx) and/or catalase (CAT). Antioxidants including resveratrol (RSV), EGCG, and selenium (Se) enhance the activity of specific antioxidant enzymes (SOD, CAT, and GPx) to contribute to alleviation of oxidative stress. Additionally, genistein scavenges H2O2 and free radicals leading to inhibition of H2O2‐induced oxidative damage. (e) Three isoforms of NOS, iNOS, eNOS, and nNOS (inducible, endothelial, and neuronal) can generate NO. NO can act as a signalling molecule or it can react with superoxide anion (O2•−) generating peroxynitrite anion (ONOO−), which is a highly reactive nitrogen species. Thus, ONOO− can trigger oxidation of DNA, proteins and lipids. Antioxidants such as curcumin and resveratrol promote redox balance by targeting NO and ONOO− concentration respectively. (F) Cellular oxidative stress caused by generation of ONOO− and O2•− stimulates nuclear factor erythroid 2‐related factor 2 (Nrf2) to dissociate from its repressor protein (Keap1) and translocate from cytoplasm into the nucleus to bind to antioxidant response elements (AREs) and activate transcription of antioxidant‐related genes. Natural antioxidants shown in the grey box have been shown to activate Keap1‐Nrf2 pathway. (g) Table of major contributors to oxidative stress in each chronic disease

Possible Homo sapiens genes, matched automatically to the figure's text: VIT, CAT, KEAP1, OGG1, GCLC, COPD
